bisphenol A diglycidyl ether (part 2 of 2)
Rattus norvegicus, Comparative Toxicogenomics Database, MeSH C019273

- [[bisphenol A diglycidyl ether co-treated with Methylprednisolone] affects bone resorption] which results in increased abundance of collagen type I trimeric cross-linked peptide, in Femur (PMID 37659742)
- bisphenol A diglycidyl ether inhibits the reaction [Rosiglitazone inhibits the reaction [AGT protein results in increased cell population proliferation]], in Muscle, Smooth, Vascular, Cells, Cultured (PMID 25874449)
- bisphenol A diglycidyl ether inhibits the reaction [caryophyllene inhibits the reaction [[Dietary Fats co-treated with Fructose] results in increased cholesterol biosynthetic process]], in Serum (PMID 30343038)
- bisphenol A diglycidyl ether inhibits the reaction [chrysin inhibits the reaction [Fructose results in increased cholesterol biosynthetic process]], in Serum (PMID 25169908)
- bisphenol A diglycidyl ether inhibits the reaction [bergenin inhibits the reaction [Sodium Azide affects cognition]] (PMID 36249784)
- bisphenol A diglycidyl ether inhibits the reaction [caryophyllene inhibits the reaction [[Dietary Fats co-treated with Fructose] results in increased collagen fibril organization]], in Aorta (PMID 30343038)
- bisphenol A diglycidyl ether inhibits the reaction [stevioside inhibits the reaction [Glycerol results in increased creatine kinase activity]], in Serum (PMID 32737941)
- bisphenol A diglycidyl ether inhibits the reaction [estradiol 3-benzoate inhibits the reaction [[Oxygen deficiency co-treated with Blood Glucose deficiency] results in decreased creatinine catabolic process]], in Serum (PMID 27363640)
- bisphenol A diglycidyl ether inhibits the reaction [sinapinic acid inhibits the reaction [Cisplatin results in decreased creatinine catabolic process]], in Serum, Urine (PMID 32742113)
- bisphenol A diglycidyl ether inhibits the reaction [7-hydroxycoumarin inhibits the reaction [[Glycerol affects creatinine metabolic process] which results in increased abundance of Creatinine]], in Serum (PMID 34409680)
- bisphenol A diglycidyl ether inhibits the reaction [mangiferin inhibits the reaction [[Methotrexate affects creatinine metabolic process] which results in increased abundance of Creatinine]], in Serum (PMID 36249937)
- bisphenol A diglycidyl ether inhibits the reaction [stevioside inhibits the reaction [[Glycerol affects creatinine metabolic process] which results in increased abundance of Creatinine]], in Serum (PMID 32737941)
- bisphenol A diglycidyl ether inhibits the reaction [Rosiglitazone inhibits the reaction [Tobacco Smoke Pollution results in increased cytokine production involved in inflammatory response]], in Lung (PMID 24612634)
- [bergenin co-treated with bisphenol A diglycidyl ether] inhibits the reaction [[Sodium Azide results in increased detection of oxidative stress] which results in increased abundance of Thiobarbituric Acid Reactive Substances], in Brain (PMID 36249784)
- bisphenol A diglycidyl ether inhibits the reaction [7-hydroxycoumarin inhibits the reaction [[Glycerol results in increased detection of oxidative stress] which results in decreased abundance of Glutathione]], in Kidney (PMID 34409680)
- bisphenol A diglycidyl ether inhibits the reaction [7-hydroxycoumarin inhibits the reaction [[Glycerol results in increased detection of oxidative stress] which results in increased abundance of Superoxides]], in Kidney (PMID 34409680)
- bisphenol A diglycidyl ether inhibits the reaction [7-hydroxycoumarin inhibits the reaction [[Glycerol results in increased detection of oxidative stress] which results in increased abundance of Thiobarbituric Acid Reactive Substances]], in Kidney (PMID 34409680)
- bisphenol A diglycidyl ether inhibits the reaction [stevioside inhibits the reaction [[Glycerol results in increased detection of oxidative stress] which results in decreased abundance of Glutathione]], in Kidney (PMID 32737941)
- bisphenol A diglycidyl ether inhibits the reaction [stevioside inhibits the reaction [[Glycerol results in increased detection of oxidative stress] which results in increased abundance of Superoxides]], in Kidney (PMID 32737941)
- bisphenol A diglycidyl ether inhibits the reaction [stevioside inhibits the reaction [[Glycerol results in increased detection of oxidative stress] which results in increased abundance of Thiobarbituric Acid Reactive Substances]], in Kidney (PMID 32737941)
- bisphenol A diglycidyl ether inhibits the reaction [eicosapentaenoic acid ethyl ester inhibits the reaction [[Methotrexate results in increased DNA modification] which results in increased abundance of 8-Hydroxy-2'-Deoxyguanosine]], in Testis (PMID 37450014)
- bisphenol A diglycidyl ether inhibits the reaction [Methylprednisolone results in increased fat cell proliferation], in Adipocytes (PMID 37659742)
- bisphenol A diglycidyl ether results in decreased fat cell proliferation, in Adipocytes (PMID 37659742)
- Methylprednisolone inhibits the reaction [bisphenol A diglycidyl ether results in decreased fat cell proliferation], in Adipocytes (PMID 37659742)
- [bisphenol A diglycidyl ether co-treated with Methylprednisolone] affects glucose metabolic process, in Serum (PMID 37659742)
- [[bisphenol A diglycidyl ether co-treated with Methylprednisolone] affects glucose metabolic process] which results in increased abundance of Glucose, in Serum (PMID 37659742)
- [bergenin co-treated with bisphenol A diglycidyl ether] inhibits the reaction [[Sodium Azide affects glutathione metabolic process] which results in decreased abundance of Glutathione], in Brain (PMID 36249784)
- [bisphenol A diglycidyl ether co-treated with Hesperidin] inhibits the reaction [[[Sodium Fluoride results in increased abundance of Fluorides] which affects glutathione metabolic process] which results in decreased abundance of Glutathione], in Brain (PMID 32627286)
- bisphenol A diglycidyl ether inhibits the reaction [7-hydroxycoumarin inhibits the reaction [[Glycerol affects glutathione metabolic process] which results in decreased abundance of Glutathione]], in Kidney (PMID 34409680)
- bisphenol A diglycidyl ether inhibits the reaction [mangiferin inhibits the reaction [[Methotrexate affects glutathione metabolic process] which results in decreased abundance of Glutathione]], in Kidney (PMID 36249937)
- bisphenol A diglycidyl ether inhibits the reaction [stevioside inhibits the reaction [[Glycerol affects iron ion homeostasis] which results in increased export of Iron]], in Serum (PMID 32737941)
- bisphenol A diglycidyl ether inhibits the reaction [bergenin inhibits the reaction [Sodium Azide results in increased leukocyte migration involved in inflammatory response]], in Brain (PMID 36249784)
- bisphenol A diglycidyl ether inhibits the reaction [caryophyllene inhibits the reaction [[Dietary Fats co-treated with Fructose] results in increased leukocyte migration involved in inflammatory response]], in Aorta (PMID 30343038)
- bisphenol A diglycidyl ether inhibits the reaction [Tobacco Smoke Pollution results in increased leukotriene B4 biosynthetic process], in Bronchi, Epithelial Cells (PMID 24188201)
- bisphenol A diglycidyl ether inhibits the reaction [Rosiglitazone inhibits the reaction [Tobacco Smoke Pollution results in increased leukotriene production involved in inflammatory response]], in Lung (PMID 24612634)
- [bisphenol A diglycidyl ether co-treated with Hesperidin] inhibits the reaction [[[Sodium Fluoride results in increased abundance of Fluorides] which affects lipid catabolic process] which results in increased abundance of Malondialdehyde], in Plasma (PMID 32627286)
- bisphenol A diglycidyl ether inhibits the reaction [7-hydroxycoumarin inhibits the reaction [[Glycerol affects lipid catabolic process] which results in increased abundance of Thiobarbituric Acid Reactive Substances]], in Kidney (PMID 34409680)
- bisphenol A diglycidyl ether inhibits the reaction [eicosapentaenoic acid ethyl ester inhibits the reaction [[Methotrexate results in increased lipid oxidation] which results in increased abundance of Malondialdehyde]], in Testis (PMID 37450014)
- bisphenol A diglycidyl ether inhibits the reaction [estradiol 3-benzoate inhibits the reaction [[Oxygen deficiency co-treated with Blood Glucose deficiency] results in increased lipid oxidation]], in Kidney (PMID 27363640)
- bisphenol A diglycidyl ether inhibits the reaction [estradiol 3-benzoate inhibits the reaction [[[Oxygen deficiency co-treated with Blood Glucose deficiency] results in increased lipid oxidation] which results in increased abundance of Thiobarbituric Acid Reactive Substances]], in Kidney (PMID 27363640)
- bisphenol A diglycidyl ether inhibits the reaction [mangiferin inhibits the reaction [[Methotrexate results in increased lipid oxidation] which results in increased abundance of Malondialdehyde]], in Kidney (PMID 36249937)
- [bisphenol A diglycidyl ether co-treated with Hesperidin] inhibits the reaction [[Sodium Fluoride results in increased abundance of Fluorides] which results in decreased memory] (PMID 32627286)
- bisphenol A diglycidyl ether inhibits the reaction [Calcitriol inhibits the reaction [Streptozocin results in increased negative regulation of flagellated sperm motility]], in Testis (PMID 29953732)
- bisphenol A diglycidyl ether inhibits the reaction [sinapinic acid inhibits the reaction [Cisplatin results in increased negative regulation of glutathione biosynthetic process]], in Kidney (PMID 32742113)
- bisphenol A diglycidyl ether inhibits the reaction [Calcitriol inhibits the reaction [Streptozocin results in increased negative regulation of male germ cell proliferation]], in Testis (PMID 29953732)
- bisphenol A diglycidyl ether results in increased negative regulation of response to drug, in Brain (PMID 30229846)
- [bisphenol A diglycidyl ether results in increased negative regulation of response to drug] which results in decreased susceptibility to Mifepristone, in Brain (PMID 30229846)
- bisphenol A diglycidyl ether inhibits the reaction [sinapinic acid inhibits the reaction [Cisplatin results in increased negative regulation of urea catabolic process]], in Serum, Urine (PMID 32742113)
- bisphenol A diglycidyl ether results in increased neuron projection extension, in Cerebral Cortex, Neurons, Cells, Cultured (PMID 32142877)
- bisphenol A diglycidyl ether inhibits the reaction [caryophyllene inhibits the reaction [[Dietary Fats co-treated with Fructose] results in increased nitric oxide biosynthetic process]], in Aorta (PMID 30343038)
- bisphenol A diglycidyl ether inhibits the reaction [mangiferin inhibits the reaction [[Methotrexate affects nitric oxide metabolic process] which results in increased abundance of Nitric Oxide]], in Serum (PMID 36249937)
- bisphenol A diglycidyl ether inhibits the reaction [Rosiglitazone inhibits the reaction [Tobacco Smoke Pollution results in decreased phagocytosis]], in Lung, Macrophages (PMID 24612634)
- bisphenol A diglycidyl ether inhibits the reaction [Calcitriol inhibits the reaction [Streptozocin results in increased positive regulation of cell death]], in Seminiferous Epithelium (PMID 29953732)
- bisphenol A diglycidyl ether inhibits the reaction [sinapinic acid inhibits the reaction [Cisplatin results in increased positive regulation of lipid catabolic process]], in Kidney (PMID 32742113)
- bisphenol A diglycidyl ether inhibits the reaction [Ursolic Acid inhibits the reaction [[Oxygen deficiency co-treated with Blood Glucose deficiency] results in increased positive regulation of neuron death]], in Cerebral Cortex (PMID 27274199)
- bisphenol A diglycidyl ether inhibits the reaction [Ursolic Acid inhibits the reaction [[Oxygen deficiency co-treated with Blood Glucose deficiency] results in increased positive regulation of p38MAPK cascade]], in Cerebral Cortex (PMID 27274199)
- bisphenol A diglycidyl ether inhibits the reaction [estradiol 3-benzoate inhibits the reaction [[Oxygen deficiency co-treated with Blood Glucose deficiency] results in increased positive regulation of renal sodium excretion]], in Urine (PMID 27363640)
- bisphenol A diglycidyl ether results in decreased positive regulation of response to drug, in Body Fluids (PMID 27363640)
- bisphenol A diglycidyl ether results in decreased positive regulation of response to drug, in Kidney (PMID 27363640)
- [bisphenol A diglycidyl ether results in decreased positive regulation of response to drug] which results in decreased susceptibility to estradiol 3-benzoate, in Body Fluids (PMID 27363640)
- [bisphenol A diglycidyl ether results in decreased positive regulation of response to drug] which results in decreased susceptibility to estradiol 3-benzoate, in Kidney (PMID 27363640)
- bisphenol A diglycidyl ether inhibits the reaction [estradiol 3-benzoate inhibits the reaction [[Oxygen deficiency co-treated with Blood Glucose deficiency] results in increased positive regulation of superoxide anion generation]], in Kidney (PMID 27363640)
- bisphenol A diglycidyl ether inhibits the reaction [sinapinic acid inhibits the reaction [Cisplatin results in increased positive regulation of superoxide anion generation]], in Kidney (PMID 32742113)
- bisphenol A diglycidyl ether inhibits the reaction [estradiol 3-benzoate inhibits the reaction [[Oxygen deficiency co-treated with Blood Glucose deficiency] results in decreased potassium ion homeostasis]], in Serum (PMID 27363640)
- bisphenol A diglycidyl ether inhibits the reaction [estradiol 3-benzoate inhibits the reaction [[[Oxygen deficiency co-treated with Blood Glucose deficiency] results in decreased potassium ion homeostasis] which results in increased abundance of Potassium]], in Serum (PMID 27363640)
- bisphenol A diglycidyl ether inhibits the reaction [stevioside inhibits the reaction [[Glycerol affects potassium ion homeostasis] which results in increased abundance of Potassium]], in Serum (PMID 32737941)
- [bisphenol A diglycidyl ether co-treated with Hesperidin] inhibits the reaction [[Sodium Fluoride results in increased abundance of Fluorides] which results in decreased psychomotor behavior] (PMID 32627286)
- [bisphenol A diglycidyl ether co-treated with Hesperidin] inhibits the reaction [[[Sodium Fluoride results in increased abundance of Fluorides] which affects reactive oxygen species metabolic process] which results in increased abundance of Reactive Oxygen Species], in Brain (PMID 32627286)
- [bisphenol A diglycidyl ether co-treated with Hesperidin] inhibits the reaction [[[Sodium Fluoride results in increased abundance of Fluorides] which affects reactive oxygen species metabolic process] which results in increased abundance of Reactive Oxygen Species], in Plasma (PMID 32627286)
- bisphenol A diglycidyl ether inhibits the reaction [[[Sodium Fluoride results in increased abundance of Fluorides] which affects reactive oxygen species metabolic process] which results in increased abundance of Reactive Oxygen Species], in Brain (PMID 32627286)
- bisphenol A diglycidyl ether results in decreased response to curcumin, in Lung (PMID 29480285)
- bisphenol A diglycidyl ether results in decreased response to triterpenoid, in Cerebral Cortex (PMID 27274199)
- [bisphenol A diglycidyl ether results in decreased response to triterpenoid] which results in decreased susceptibility to Ursolic Acid, in Cerebral Cortex (PMID 27274199)
- bisphenol A diglycidyl ether inhibits the reaction [Calcitriol inhibits the reaction [Streptozocin results in decreased spermatid development]], in Testis (PMID 29953732)
- bisphenol A diglycidyl ether inhibits the reaction [7-hydroxycoumarin inhibits the reaction [[Glycerol affects superoxide anion generation] which results in increased abundance of Superoxides]], in Kidney (PMID 34409680)
- bisphenol A diglycidyl ether inhibits the reaction [eicosapentaenoic acid ethyl ester inhibits the reaction [[Methotrexate affects testosterone biosynthetic process] which results in decreased abundance of Testosterone]], in Serum (PMID 37450014)
- bisphenol A diglycidyl ether inhibits the reaction [[Methylprednisolone affects triglyceride metabolic process] which results in increased abundance of Triglycerides], in Serum (PMID 37659742)
- bisphenol A diglycidyl ether inhibits the reaction [sinapinic acid inhibits the reaction [Cisplatin results in decreased urate catabolic process]], in Serum, Urine (PMID 32742113)
- bisphenol A diglycidyl ether inhibits the reaction [estradiol 3-benzoate inhibits the reaction [[Oxygen deficiency co-treated with Blood Glucose deficiency] affects urate metabolic process]], in Serum (PMID 27363640)
- bisphenol A diglycidyl ether inhibits the reaction [estradiol 3-benzoate inhibits the reaction [[[Oxygen deficiency co-treated with Blood Glucose deficiency] affects urate metabolic process] which results in increased abundance of Uric Acid]], in Serum (PMID 27363640)
- bisphenol A diglycidyl ether inhibits the reaction [estradiol 3-benzoate inhibits the reaction [[Oxygen deficiency co-treated with Blood Glucose deficiency] results in decreased urate metabolic process]], in Serum (PMID 27363640)
- bisphenol A diglycidyl ether inhibits the reaction [estradiol 3-benzoate inhibits the reaction [[[Oxygen deficiency co-treated with Blood Glucose deficiency] results in decreased urate metabolic process] which results in increased abundance of Urea]], in Serum (PMID 27363640)
- bisphenol A diglycidyl ether inhibits the reaction [7-hydroxycoumarin inhibits the reaction [[Glycerol affects urea metabolic process] which results in increased abundance of Urea]], in Serum (PMID 34409680)
- bisphenol A diglycidyl ether inhibits the reaction [stevioside inhibits the reaction [[Glycerol affects urea metabolic process] which results in increased abundance of Urea]], in Serum (PMID 32737941)
- bisphenol A diglycidyl ether inhibits the reaction [chrysin inhibits the reaction [Fructose results in increased vasoconstriction]], in Aorta (PMID 25169908)
- bisphenol A diglycidyl ether inhibits the reaction [caryophyllene inhibits the reaction [[Dietary Fats co-treated with Fructose] results in increased white fat cell proliferation]], in Adipose Tissue, White (PMID 30343038)
